A compound

Properties:
* Formula: C19H26O3S2
* Exact mass: 366.1323
* Mol weight: 366.54

The compound described above: 1alpha,5alpha-Epidithio-17a-oxa-D-homoandrostan-3,17-dione
KEGG compound C15390

Cross-references:
* PubChem: 17396387
* ChEBI: 79891
* NIKKAJI: J2.794.327F
